ARNT: innate immunity interactions
Curated in InnateDB. Organism: Homo sapiens.

- AHR physically interacts with ARNT (physical interaction). coimmunoprecipitation, monocyte, histiocytic lymphoma cell, PMID 17823304; pull down, PMID 8384309; two hybrid, PMID 7628454; pull down, PMID 7628454; pull down, PMID 19390533; two hybrid, PMID 7488247; two hybrid, PMID 9887096; two hybrid, PMID 9704006
- ARNT interacts with EGLN1 (physical association). anti tag coimmunoprecipitation, epithelial cell, embryonic kidney cell line, PMID 24145445
- ARNT interacts with EGLN2 (physical association). anti tag coimmunoprecipitation, epithelial cell, embryonic kidney cell line, PMID 24145445
- ARNT interacts with EGLN3 (physical association). anti tag coimmunoprecipitation, epithelial cell, embryonic kidney cell line, PMID 24145445
- ARNT interacts with ELAVL1 (physical association; ARNT rna). anti bait coimmunoprecipitation, epithelial cell, cervical cell line, PMID 19322201
- ARNT interacts with HIF1AN (physical association). anti tag coimmunoprecipitation, epithelial cell, embryonic kidney cell line, PMID 24145445
- ARNT interacts with PFKM (physical association; PFKM dna). chromatin immunoprecipitation assay, epithelial cell, hepatoma cell line, PMID 28196140
- ARNT interacts with SPRY2 (physical association; SPRY2 dna). chromatin immunoprecipitation assay, epithelial cell, hepatoma cell line, PMID 28196140
- ARNT interacts with Sim2 (physical association). two hybrid, PMID 9704006; anti bait coimmunoprecipitation, epithelial cell, embryonic kidney cell line, PMID 11782478
- Complex of 3 interactors (physical association; Cyp2s1 dna). electrophoretic mobility supershift assay, hepatocyte, hepatoma cell line, PMID 17277313
- Complex of 3 interactors (physical association; VEGFA dna). electrophoretic mobility supershift assay, PMID 11486006; unspecified method, PMID 11056166; unspecified method, PMID 8756616
- Complex of 3 interactors (transcriptional regulation; PGK1 dna). electrophoretic mobility supershift assay, epithelial cell, osteosarcoma cell line, PMID 16126907
- Complex of 5 interactors (transcriptional regulation; VEGFA dna). electrophoretic mobility supershift assay, PMID 11486006
- HIF3A interacts with ARNT (physical association). coimmunoprecipitation, epithelial cell, embryonic kidney cell line, PMID 16126907
- Sim1 interacts with ARNT (physical association). anti bait coimmunoprecipitation, epithelial cell, embryonic kidney cell line, PMID 11782478